two disacharide linked murein units, tetrapeptide corsslinked tetrapeptide (A2pm->D-ala) (middle of chain) (cpd15506) in ModelSEED biochemistry

formula C74H112N14O39, charge -4, mass 1820.0

BiGG murein4px4p

Formed in:
- H2O + two disacharide linked murein units, pentapeptide crosslinked tetrapeptide (A2pm->D-ala) (middle of chain) <=> D-Alanine + two disacharide linked murein units, tetrapeptide corsslinked tetrapeptide (A2pm->D-ala) (middle of chain) (rxn08890, EC 3.4.16.4)
- 2 H+ + three disacharide linked murein units (tetrapeptide crosslinked tetrapeptide (A2pm->D-ala), one uncrosslinked tetrapaptide) (middle of chain) <=> N-Acetyl-D-glucosamine(anhydrous)N-Acetylmuramyl-tetrapeptide + two disacharide linked murein units, tetrapeptide corsslinked tetrapeptide (A2pm->D-ala) (middle of chain) (rxn08940)
Consumed in:
- 2 H2O + two disacharide linked murein units, tetrapeptide corsslinked tetrapeptide (A2pm->D-ala) (middle of chain) <=> two linked disacharide tetrapeptide murein units (uncrosslinked, middle of chain) (rxn08895)